tunicamycin biosynthetic gene cluster from Rathayibacter iranicus (MIBiG BGC0002553)

Organism: Rathayibacter iranicus (NCBI taxon 59737)
Biosynthetic class: other
Locus: MH813486.1, positions 1-14110
Annotation: completeness unknown, quality questionable.

Compounds
- tunicamycin: SMILES CC(C)CCCCCCCCC/C=C/C(=O)N[C@@H]1[C@H]([C@H]([C@H](O[C@H]1O[C@H]2[C@H]([C@@H]([C@H]([C@@H](O2)CO)O)O)NC(=O)C)C[C@H]([C@@H]3[C@H]([C@H]([C@@H](O3)N4C=CC(=O)NC4=O)O)O)O)O)O; bioactivity: antiviral at 0.032 µg/mL, antibacterial at 0.1 µg/mL, antifungal at 30.0 µg/mL, cytotoxic; database ids npatlas:NPA024688

Genes, in cluster order
- tunC (QFF92395.1): GNAT family N-acetyltransferase
- tunA (QFF92396.1): dTDP-glucose 4,6-dehydratase/UDP-glucose 4-epimerase. predicted role: biosynthetic; domain order NAD_binding_4
- tunB (QFF92397.1): radical SAM superfamily protein. predicted role: biosynthetic, additional; domains PF04055, Fer4_12
- tunK (QFF92398.1): acyl carrier protein/phosphopantetheine-binding protein. predicted role: biosynthetic, additional; domain order PP-binding
- tunS (QFF92399.1): hypothetical protein
- tunT (QFF92400.1): hypothetical protein
- tunH (QFF92401.1): type I phosphodiesterase/nucleotide pyrophosphatase
- tunQ (QFF92402.1): enoyl-CoA hydratase/isomerase. predicted role: biosynthetic, additional; domain order ECH
- tunP (QFF92403.1): beta-ketoacyl-[acyl-carrier-protein] synthase II/polyketide synthase. predicted role: biosynthetic, additional; domain order PKS_KS(Iterative-KS)
- tunL (QFF92404.1): phosphatidylglycerophosphatase B
- tunD (QFF92405.1): glycosyl transferase family 1. predicted role: biosynthetic, additional; domains Glycos_transf_1
- tunE (QFF92406.1): N-acetylglucosaminyl deacetylase LmbE family. predicted role: biosynthetic, additional; domains PIG-L
- tunI (QFF92407.1): ABC-type multidrug transport system ATPase. predicted role: transport
- tunJ (QFF92408.1): ABC-type multidrug transport system permease
- tunF (QFF92409.1): UDP-glucose 4-epimerase GalE. predicted role: biosynthetic, additional; domain order NAD_binding_4
- tunR (QFF92410.1): 4'-phosphopantetheinyl transferase. domain order ACPS

References: PMID 31998251, doi:10.3389/fmicb.2019.02914, doi:10.7164/antibiotics.24.215, doi:10.1039/b202149h, PMID 32194902